# LRRC37A2
Organism: Homo sapiens
Identifier: A6NM11
Protein name: Leucine-rich repeat-containing protein 37A2

Regulation collected from pathway and interaction resources:
- FOXP3 (Forkhead box protein P3) regulates transcription of LRRC37A2 [HTRIdb; PMID 20554955]

Intercellular roles and location: cell surface, plasma membrane transmembrane, transmembrane, transmembrane predicted